# PRSS38
Organism: Homo sapiens
Identifier: A1L453
Protein name: Serine protease 38

Regulation collected from pathway and interaction resources:
AR (Androgen receptor) regulates transcription of PRSS38 [HTRIdb; PMID 20610535]

Intercellular roles and location: ecm, secreted, secreted enzyme, secreted peptidase, transmembrane